MNXR203617: reaction in the MetaNetX namespace

Reaction: 5-O-farnesylcyclopolic acid + H2O = 11'-O-desmethylfendlerol
Mass and charge balanced.
Compounds:
- 5-O-farnesylcyclopolic acid (MNXM1412197; chebi:232450), C26H36O6, charge 0, SMILES COC1=C(C)C(OC/C=C(\C)CC/C=C(\C)CCC=C(C)C)=C(CO)C2=C1C(=O)OC2O
- H2O (WATER; mnx:WATER), H2O, charge 0, SMILES [H]O[H]
- 11'-O-desmethylfendlerol (MNXM1412199; chebi:232452), C26H38O7, charge 0, SMILES COC1=C(C)C(OC[C@@H]2[C@@]3(C)CCCC(C)(C)[C@@H]3CC[C@@]2(C)O)=C(CO)C2=C1C(=O)OC2O

The same reaction in each source database:
- Rhea 82679: 5-O-farnesylcyclopolic acid + H2O = 11'-O-desmethylfendlerol
